Reaction: UDP + globoside Globo-A (d18:1(4E)) = globo H + UDP-N-acetyl-D-galactosamine
Not balanced or not checked.
Compounds:
- UDP (MNXM1102130; keggG:G10619)
- globoside Globo-A (d18:1(4E)) (MNXM41052; chebi:62653), C65H112N3O37*, charge 0, SMILES [*]C(=O)N[C@@H](CO[C@@H]1O[C@H](CO)[C@@H](O[C@@H]2O[C@H](CO)[C@H](O[C@H]3O[C@H](CO)[C@H](O)[C@H](O[C@@H]4O[C@H](CO)[C@H](O)[C@H](O[C@@H]5O[C@H](CO)[C@H](O)[C@H](O[C@H]6O[C@H](CO)[C@H](O)[C@H](O)[C@H]6NC(C)=O)[C@H]5O[C@@H]5O[C@@H](C)[C@@H](O)[C@@H](O)[C@@H]5O)[C@H]4NC(C)=O)[C@H]3O)[C@H](O)[C@H]2O)[C@H](O)[C@H]1O)[C@H](O)/C=C/CCCCCCCCCCCCC
- globo H (MNXM13344; metacycM:Globo-H), C57H99N2O32*, charge 0, SMILES [*]C(=O)N[C@@H](CO[C@@H]1O[C@H](CO)[C@@H](O[C@@H]2O[C@H](CO)[C@H](O[C@H]3O[C@H](CO)[C@H](O)[C@H](O[C@@H]4O[C@H](CO)[C@H](O)[C@H](O[C@@H]5O[C@H](CO)[C@H](O)[C@H](O)[C@H]5O[C@H]5O[C@@H](C)[C@@H](O)[C@@H](O)[C@@H]5O)[C@H]4NC(C)=O)[C@H]3O)[C@H](O)[C@H]2O)[C@H](O)[C@H]1O)[C@H](O)/C=C/CCCCCCCCCCCCC
- UDP-N-acetyl-D-galactosamine (MNXM730213; keggG:G10611)

The same reaction in each source database:
- KEGG: Globo-H + UDP-N-acetyl-D-galactosamine <=> Globo-A + UDP

Names: UDP-GalNAc:Fuc alpha1->2Gal alpha1->3-N-acetylgalactosaminyltransferase; glycoprotein-fucosylgalactoside alpha-N-acetylgalactosaminyltransferase
EC numbers: 2.4.1.40 (glycoprotein-fucosylgalactoside alpha-N-acetylgalactosaminyltransferase)
Source identifiers: KEGG R13171
MetaNetX MNXR199213
